AQP5: pathway-derived functional interactions
Reactome functional interaction network. Organism: Homo sapiens.

- AQP5 is acted on by [activation] EXOC3, EXOC4, STX4.
- AQP5 is functionally linked, without direction, to [shared input] AQP3.